cytidine 5'-diphosphoramidate (cpd38127) in ModelSEED biochemistry

formula C9H14N4O10P2, charge -2; SMILES Nc1ccn([C@@H]2O[C@H](COP(=O)([O-])OP(N)(=O)[O-])[C@@H](O)[C@H]2O)c(=O)n1; InChIKey BSLSKFONEPFAKO-XVFCMESISA-L

Synonyms: CDP-NH2; amino({[(2R,3S,4R,5R)-5-(4-amino-2-oxo-1,2-dihydropyrimidin-1-yl)-3,4-dihydroxyoxolan-2-yl]methyl phosphonato}oxy)phosphinate

MetaCyc CPD-21617; ChEBI 141582

Formed in:
- H2O + N(5)-(cytidine 5'-diphosphoramidyl)-L-glutamine <=> L-Glutamate + H+ + cytidine 5'-diphosphoramidate (rxn54270)
Consumed in:
- ATP + cytidine 5'-diphosphoramidate <=> ADP + H+ + cytidine 3'-phospho-5'-diphosphoramidate (rxn54271)